# hsa-miR-218-1-3p
Organism: Homo sapiens
Identifier: MIMAT0004565

Regulation collected from pathway and interaction resources:
1. EZH2 (Histone-lysine N-methyltransferase EZH2) represses transcription of hsa-miR-218-1-3p [TransmiR; PMID 25526925]